A human gene variant entry

[Variations]
- mutations; OmimVar: 188545

[Networks]
- TRH-TSH-TH signaling (nt06322)

[Diseases]
- Congenital nongoitrous hypothyroidism (CHNG) (H00250)

This variant is TRHR mutation.
KEGG variant 7201v1, Homo sapiens
Type: Loss of function
Gene: TRHR  thyrotropin releasing hormone receptor

[References]
- Collu R et al. A novel mechanism for isolated central hypothyroidism: inactivating mutations in the thyrotropin-releasing hormone receptor gene. J Clin Endocrinol Metab 82:1561-5 (1997) PMID:9141550
- Bonomi M et al. A family with complete resistance to thyrotropin-releasing hormone. N Engl J Med 360:731-4 (2009) doi:10.1056/NEJMc0808557
- Romero CJ et al. The molecular basis of hypopituitarism. Trends Endocrinol Metab 20:506-16 (2009) doi:10.1016/j.tem.2009.06.005
- Peters C et al. DIAGNOSIS OF ENDOCRINE DISEASE: Congenital hypothyroidism: update and perspectives Eur J Endocrinol 179:R297-R317 (2018) doi:10.1530/EJE-18-0383
